slc22a2 (ZFIN:ZDB-GENE-040426-2167)
Organism: Danio rerio
Type: Gene Ontology causal activity model

Annotated activities:
- slc22a2 acts causally upstream of or within determination of heart left/right asymmetry [mutant phenotype: PMID 31075101]
- slc22a2 has transmembrane transporter activity [direct assay: PMID 28363126]
Other statements:
- slc22a2 (located in plasma membrane) [direct assay: PMID 28363126]